ZDB-PUB-190510-15 CaMKIδ function
Organism: Danio rerio
Type: Gene Ontology causal activity model
Gene products: camk1b, camk1da

Activities:
1. calcium/calmodulin-dependent protein kinase activity, enabled by camk1b [PMID 31071303]
   input: calmodulin [PMID 31071303]; calcium(2+) [PMID 31071303]; camk1da [PMID 31071303]
2. protein serine/threonine kinase activity, enabled by camk1da [PMID 31071303]
   input: camk1da [PMID 31071303]
   part of: peptidyl-serine autophosphorylation [PMID 31071303]
3. protein serine/threonine kinase activity, enabled by camk1da [PMID 31071303]
   input: camk1da [PMID 31071303]
4. protein kinase activator activity, enabled by camk1b [PMID 31071303]
5. protein kinase activator activity, enabled by camk1da [PMID 31071303]